One subsystem of iSFV_1184, a genome-scale metabolic model of Shigella flexneri 5 str. 8401: 18 reactions and 4 genes.

reaction | equation | compartment | EC | gene rule | PMID
3 Phospho D glycerate transport via diffusion extracellular to periplasm | 3-Phospho-D-glycerate [extracellular space] <=> 3-Phospho-D-glycerate [periplasm] | several | - | phoE [SFV_0289] or ompN or ompC [SFV_2290] | -
Oxaloacetate transport via diffusion extracellular to periplasm | Oxaloacetate [extracellular space] <=> Oxaloacetate [periplasm] | several | 5.3.2.2 | ompN or phoE [SFV_0289] or ompC [SFV_2290] | -
Salmochelin SX via diffusion extracellular to periplasm | Salmochelin-SX [extracellular space] <=> Salmochelin-SX [periplasm] | several | - | phoE [SFV_0289] or ompN or ompC [SFV_2290] | -
Cisaconitat transport via diffusion extracellular to periplasm | Cis-Aconitate [extracellular space] <=> Cis-Aconitate [periplasm] | several | - | phoE [SFV_0289] or ompN or ompC [SFV_2290] | -
Aminoimidazole riboside transport via diffusion extracellular to periplasm | Aminoimidazole-riboside [extracellular space] <=> Aminoimidazole-riboside [periplasm] | several | - | phoE [SFV_0289] or ompN or ompC [SFV_2290] | -
Citrate transport via diffusion extracellular to periplasm | Isocitrate [extracellular space] <=> Isocitrate [periplasm] | several | - | phoE [SFV_0289] or ompN or ompC [SFV_2290] | -
Deoxyribose transport via diffusion extracellular to periplasm | Deoxyribose [extracellular space] <=> Deoxyribose [periplasm] | several | - | phoE [SFV_0289] or ompN or ompC [SFV_2290] | -
Tetrathionate transport via diffusion extracellular to periplasm | Tetrathionate [extracellular space] <=> Tetrathionate [periplasm] | several | - | phoE [SFV_0289] or ompN or ompC [SFV_2290] | -
L cystine transport via diffusion extracellular to periplasm | L Cystine [extracellular space] <=> L Cystine [periplasm] | several | - | phoE [SFV_0289] or ompN or ompC [SFV_2290] | -
D Tagatose transport via diffusion extracellular to periplasm | D-Tagatose [extracellular space] <=> D-Tagatose [periplasm] | several | - | phoE [SFV_0289] or ompN or ompC [SFV_2290] | -
AEP transport via diffusion extracellular to periplasm | 2-Aminoethylphosphonate [extracellular space] <=> 2-Aminoethylphosphonate [periplasm] | several | - | phoE [SFV_0289] or ompN or ompC [SFV_2290] | -
D Glycerate 2 phosphate transport via diffusion extracellular to periplasm | D-Glycerate 2-phosphate [extracellular space] <=> D-Glycerate 2-phosphate [periplasm] | several | - | phoE [SFV_0289] or ompN or ompC [SFV_2290] | -
Formamide transport via diffusion extracellular to periplasm | Formamide [extracellular space] <=> Formamide [periplasm] | several | - | phoE [SFV_0289] or ompN or ompC [SFV_2290] | -
Cellobiose transport transport via diffusion extracellular to periplasm | Cellobiose [extracellular space] <=> Cellobiose [periplasm] | several | - | phoE [SFV_0289] or ompF [SFV_0931] or ompN or ompC [SFV_2290] | -
Raffinose transport transport via diffusion extracellular to periplasm | Raffinose [extracellular space] <=> Raffinose [periplasm] | several | - | phoE [SFV_0289] or ompF [SFV_0931] or ompN or ompC [SFV_2290] | -
3 hydroxyphenylacetic acid transport via diffusion extracellular to periplasm | 3 Hydroxyphenylacetic acid [extracellular space] <=> 3 Hydroxyphenylacetic acid [periplasm] | several | - | phoE [SFV_0289] or ompF [SFV_0931] or ompN or ompC [SFV_2290] | -
D Galactosamine transport transport via diffusion extracellular to periplasm | D Galactosamine [extracellular space] <=> D Galactosamine [periplasm] | several | - | phoE [SFV_0289] or ompF [SFV_0931] or ompN or ompC [SFV_2290] | -
Salicin transport transport via diffusion extracellular to periplasm | Salicin [extracellular space] <=> Salicin [periplasm] | several | - | phoE [SFV_0289] or ompF [SFV_0931] or ompN or ompC [SFV_2290] | -

Genes: phoE, ompN, ompC, ompF

Subsystem: Transport Outer Membrane Porin